Caption: Scheme of competitive L-arginine metabolism via arginase (outside urea cycle) and NOS. The biochemical context influences the L-arginine metabolic pathway taken, the balance, and extent of the final products, inducing a more protective or pathological outcome.
Paper: Arginase as a Potential Biomarker of Disease Progression: A Molecular Imaging Perspective. Gonçalo S. Clemente, et al. Int J Mol Sci. 2020 Aug;21(15):5291. PMC7432485, F3
Pathway figure: Scheme of competitive L-arginine metabolism via arginase (outside urea cycle) and NOS
